A KEGG ortholog group

[Functional classification]
* KEGG Orthology (KO) > Brite Hierarchies > Protein families: signaling and cellular processes > Transporters
* Transporters > Solute carrier family (SLC) > SLC22: Organic cation/anion/zwitterion transporter
* Transporters > Major facilitator superfamily (MFS) > Organic acid transporters > Organic cation transporter (OCT) family

Name of this ortholog: MFS transporter, OCT family, beta-alanine transporter
KEGG ortholog K28827
Symbol: BALAT

[Genes in model organisms]
* Drosophila melanogaster (fruit fly): Balat

[Cross-references]
* GO: 0001761
* TC: 2.A.1.19

[References]
* Han Y et al. The beta-alanine transporter BalaT is required for visual neurotransmission in Drosophila. Elife 6:e29146 (2017) doi:10.7554/eLife.29146
